# TFIID complex

Organism: Homo sapiens
Source: CORUM
Purification: coimmunoprecipitation
Reference: PMID 9836642

Subunits (9):
- TAF5 (TATA-box binding protein associated factor 5): Transcription initiation factor TFIID subunit 5
- TAF1 (TATA-box binding protein associated factor 1): Transcription initiation factor TFIID subunit 1
- TAF9 (TATA-box binding protein associated factor 9): Transcription initiation factor TFIID subunit 9
- TAF4 (TATA-box binding protein associated factor 4): Transcription initiation factor TFIID subunit 4
- TAF11 (TATA-box binding protein associated factor 11): Transcription initiation factor TFIID subunit 11
- TBP (TATA-box binding protein): TATA-box-binding protein
- TAF10 (TATA-box binding protein associated factor 10): Transcription initiation factor TFIID subunit 10
- TAF6 (TATA-box binding protein associated factor 6): Transcription initiation factor TFIID subunit 6
- TAF2 (TATA-box binding protein associated factor 2): Transcription initiation factor TFIID subunit 2

Functions: DNA binding; nucleus; DNA-templated transcription initiation; regulation of DNA-templated transcription; regulation of RNA biosynthetic process
